MNXR171071: reaction in the MetaNetX namespace

Reaction: L-tyrosyl-[protein] + NAD(+) = O-(ADP-D-ribosyl)-L-tyrosyl-[protein] + nicotinamide
Not balanced or not checked.

The same reaction in each source database:
- Rhea 58236: L-tyrosyl-[protein] + NAD(+) = O-(ADP-D-ribosyl)-L-tyrosyl-[protein] + nicotinamide + H(+)
